EC 3.5.2 (BRENDA)
KEGG pathways: Histidine metabolism; Microbial metabolism in diverse environments; Purine metabolism
MetaCyc pathways: N-methylpyrrolidone degradation; caffeine degradation V (bacteria, via trimethylurate); nylon-6 oligomer degradation; purine nucleobases degradation I (anaerobic); purine nucleobases degradation II (anaerobic)